AKT(PKB)-GSK3beta signaling ( Insulin receptor signaling (Mammal) )

Organism: Homo sapiens
Source: INOH (Pathway Commons 12) MI0034451

PMID: 18204489, 17478001

Steps (the source gives no order):

Step 1. Phosphorylation reaction
Inputs: Glycogen synthase
Outputs: Glycogen synthase_p {phosphorylated}
Location: cytosol
Catalyst: GSK3b
Where:
  Glycogen synthase: any of GYS1, GYS2
  Glycogen synthase_p: any of GYS1, GYS2
  GSK3b: any of GSK3B
PMID: 17478001

Step 2. Phosphorylation reaction
Inputs: GSK3b
Outputs: GSK3b_p {phosphorylated at 9}
Location: cytosol
Catalyst: Akt_p {phosphorylated at 473, phosphorylated at 308} [plasma membrane (extrinsic to internal side of plasma membrane)]
Where:
  GSK3b_p: any of GSK3B
  Akt_p: any of AKT1, AKT3, AKT2
PMID: 18204489, 17604717, 17988211, 17478001
Follows, from another pathway: AKT(PKB)-mTOR signaling ( Insulin receptor signaling (Mammal) ); AKT(PKB) activation signaling ( Insulin receptor signaling (Mammal) )

Members (6): AKT1, AKT2, AKT3, GSK3B, GYS1, GYS2